Target: ATF6
Organism: Homo sapiens
Identifier: P18850
Protein name: Cyclic AMP-dependent transcription factor ATF-6 alpha

Regulation collected from pathway and interaction resources:
1. ATF6 (Cyclic AMP-dependent transcription factor ATF-6 alpha) activates ATF6 [DOMINO, HINT, HPRD, IntAct, Lit-BM-17, SIGNOR; PMID 12805554, 11158310, 20102225, 23661758, 25609649]
2. HSPA5 (Endoplasmic reticulum chaperone BiP) inhibits ATF6 [KEGG, KEGG-MEDICUS, SIGNOR, SPIKE; PMID 31226023, 18624755]
3. MAPK14 (Mitogen-activated protein kinase 14) activates ATF6 [PhosphoSite, SIGNOR, Wang, iPTMnet; PMID 25135476]
4. PCSK7 (Proprotein convertase subtilisin/kexin type 7) activates ATF6 [SIGNOR; PMID 12076252]
5. Signalling regulators without a cited paper, each activates ATF6: BTK, CAMK2A, MAPK11 [Wang]
6. Signalling regulators without a cited paper, each inhibits ATF6: NUCB1 [Wang]; VAPB [KEGG]
7. AR (Androgen receptor) induces transcription of ATF6 [DoRothEA-A, DoRothEA-reviews, HTRIdb, DoRothEA confidence A; PMID 17721441, 20610535]
8. ESRRG (Estrogen-related receptor gamma) induces transcription of ATF6 [ExTRI, NTNU.Curated; PMID 23716639]
9. RUNX2 (Runt-related transcription factor 2) induces transcription of ATF6 [NTNU.Curated; PMID 22102412]
10. hsa-miR-199a-5p targets the mRNA of ATF6 [miRTarBase; PMID 23598416, 24299514]
11. hsa-miR-424-5p targets the mRNA of ATF6 [miRTarBase; PMID 19956200]
12. hsa-miR-503 targets the mRNA of ATF6 [miRTarBase; PMID 19956200]
13. Phosphorylation at Thr166 by MAPK14 [PhosphoSite, SIGNOR; PMID 25135476]
14. Binding partners, no direction known: CEBPZ [KEGG]; CREB1 [SPIKE; PMID 20936779]; CREB3L3 [HPRD, SPIKE; PMID 16469704, 17145710]; NFYC [HINT, HPRD, Lit-BM-17, SPIKE; PMID 11158310, 20936779]; SRF [HPRD, Lit-BM-17; PMID 9271374]; XBP1 [IntAct, SPIKE; PMID 20102225, 23661758, 16189514]

Intercellular roles and location: intracellular, transmembrane, transmembrane predicted
SIGNOR pathways: COVID-19 Causal Network; SARS-CoV ER STRESS